MNXR153342: reaction in the MetaNetX namespace

Reaction: orotate + Coenzyme ferredoxin 420-2 (reduced) = (S)-dihydroorotate + Coenzyme ferredoxin 420-2 (oxidized)
Not balanced or not checked.
Compounds:
- orotate (MNXM235; chebi:30839), C5H3N2O4, charge -1, SMILES O=C1C=C(C(=O)[O-])NC(=O)N1
- Coenzyme ferredoxin 420-2 (reduced) (MNXM89983; biggM:f420_2h2)
- (S)-dihydroorotate (MNXM252; chebi:30864), C5H5N2O4, charge -1, SMILES O=C1C[C@@H](C(=O)[O-])NC(=O)N1
- Coenzyme ferredoxin 420-2 (oxidized) (MNXM735034; biggM:f420_2)

The same reaction in each source database:
- BiGG DHORD7: Orotate C5H3N2O4 + Coenzyme ferredoxin 420-2 (reduced) = (S)-Dihydroorotate + Coenzyme ferredoxin 420-2 (oxidized)
